Pathway: L-tryptophan biosynthesis
Organism: Cyanophora paradoxa

Class: Amino-acid biosynthesis

Sub-pathway: L-tryptophan from chorismate
Step 1 of 5: Anthranilate synthase component 2, gene trpG, UniProt P48261, EC 4.1.3.27
  chorismate + L-glutamine = anthranilate + pyruvate + L-glutamate + H(+) [RHEA:21732]
  Location: Plastid, cyanelle
